hinokiflavone
Mus musculus, Comparative Toxicogenomics Database, MeSH C060299

Hinokiflavone results in increased expression of protein:
- Bax, Timp2 (PMID 30575109)
- Casp3 (PMID 32252563)

Hinokiflavone results in decreased expression of protein:
- Bcl2, Mmp2, Mmp9 (PMID 30575109)

Hinokiflavone results in decreased expression of mRNA:
- Mmp2, Mmp9 (PMID 30575109)

Hinokiflavone results in increased cleavage of protein:
- Casp3 (PMID 30575109)

Hinokiflavone results in increased expression of mRNA:
- Timp2 (PMID 30575109)

Interactions in context:
- hinokiflavone inhibits the reaction [Lipopolysaccharides results in increased secretion of CXCL15 protein] (PMID 29673161)
- hinokiflavone inhibits the reaction [Lipopolysaccharides results in increased secretion of IL6 protein] (PMID 29673161)
- hinokiflavone inhibits the reaction [Lipopolysaccharides results in increased phosphorylation of MAPK1 protein] (PMID 29673161)
- hinokiflavone inhibits the reaction [Lipopolysaccharides results in increased phosphorylation of MAPK3 protein] (PMID 29673161)
- hinokiflavone inhibits the reaction [Lipopolysaccharides results in increased expression of NOS2 protein] (PMID 29673161)
- hinokiflavone inhibits the reaction [Lipopolysaccharides results in increased expression of PTGS2 protein] (PMID 29673161)
- hinokiflavone inhibits the reaction [Lipopolysaccharides results in increased phosphorylation of RELA protein] (PMID 29673161)
- hinokiflavone inhibits the reaction [Lipopolysaccharides results in increased secretion of TNF protein] (PMID 29673161)

Effects on cell and tissue processes:
- hinokiflavone results in increased negative regulation of cell population proliferation, in Colon, Cell Line, Tumor (PMID 30575109)
- hinokiflavone inhibits the reaction [[Lipopolysaccharides results in increased positive regulation of nitric oxide biosynthetic process] which results in increased abundance of Nitric Oxide], in RAW 264.7 Cells (PMID 29673161)
- hinokiflavone results in increased positive regulation of oxidative stress-induced intrinsic apoptotic signaling pathway, in Colon, Cell Line, Tumor (PMID 30575109)
